Organism: Homo sapiens
Source: MitoCarta3.0 (Rath et al. 2021, PMID:33174596)

Subgroup 1 (48):
- OXA1L (OXA1L mitochondrial inner membrane insertase)
- UQCRC2 (ubiquinol-cytochrome c reductase core protein 2)
- DNAJC11 (DnaJ heat shock protein family (Hsp40) member C11)
- AGK (acylglycerol kinase)
- TIMM10B (translocase of inner mitochondrial membrane 10B)
- CHCHD4 (coiled-coil-helix-coiled-coil-helix domain containing 4)
- TIMM22 (translocase of inner mitochondrial membrane 22)
- PMPCB (peptidase, mitochondrial processing subunit beta)
- TOMM7 (translocase of outer mitochondrial membrane 7)
- TIMM44 (translocase of inner mitochondrial membrane 44)
- TIMM9 (translocase of inner mitochondrial membrane 9)
- DNAJC15 (DnaJ heat shock protein family (Hsp40) member C15)
- TOMM6 (translocase of outer mitochondrial membrane 6)
- ROMO1 (reactive oxygen species modulator 1)
- TIMM13 (translocase of inner mitochondrial membrane 13)
- TIMM8B (translocase of inner mitochondrial membrane 8 homolog B)
- MTX1 (metaxin 1)
- GRPEL2 (GrpE like 2, mitochondrial)
- TIMM10 (translocase of inner mitochondrial membrane 10)
- MTX2 (metaxin 2)
- MIPEP (mitochondrial intermediate peptidase)
- TIMM29 (translocase of inner mitochondrial membrane 29)
- IMMP2L (inner mitochondrial membrane peptidase subunit 2)
- TOMM70 (translocase of outer mitochondrial membrane 70)
- GRPEL1 (GrpE like 1, mitochondrial)
- XPNPEP3 (X-prolyl aminopeptidase 3)
- SAMM50 (SAMM50 sorting and assembly machinery component)
- TIMM21 (translocase of inner mitochondrial membrane 21)
- TOMM20 (translocase of outer mitochondrial membrane 20)
- PMPCA (peptidase, mitochondrial processing subunit alpha)
- TOMM20L (translocase of outer mitochondrial membrane 20 like)
- TOMM34 (translocase of outer mitochondrial membrane 34)
- UQCRC1 (ubiquinol-cytochrome c reductase core protein 1)
- TOMM5 (translocase of outer mitochondrial membrane 5)
- DNAJC19 (DnaJ heat shock protein family (Hsp40) member C19)
- TOMM40 (translocase of outer mitochondrial membrane 40)
- TIMM50 (translocase of inner mitochondrial membrane 50)
- TIMM17B (translocase of inner mitochondrial membrane 17B)
- AIFM1 (apoptosis inducing factor mitochondria associated 1)
- TIMM17A (translocase of inner mitochondrial membrane 17A)
- GFER (growth factor, augmenter of liver regeneration)
- TIMM23 (translocase of inner mitochondrial membrane 23)
- TIMM8A (translocase of inner mitochondrial membrane 8A)
- TOMM40L (translocase of outer mitochondrial membrane 40 like)
- NRDC (nardilysin convertase)
- PAM16 (presequence translocase associated motor 16)
- IMMP1L (inner mitochondrial membrane peptidase subunit 1)
- TOMM22 (translocase of outer mitochondrial membrane 22)

Subgroup 2 (51):
AFG1L, AFG3L2, ATAD1, ATP23, CASP3, CASP8, CASP9, CLPB, CLPP, CLPX, DNAJA3, DNAJC4, DNLZ, FKBP10, HSPD1, HSPE1, HTRA2, IDE, IMMP1L, IMMP2L, LACTB, LAP3, LONP1, MAIP1, METAP1D,
MIPEP, MUL1, NLN, NRDC, OMA1, PARK7, PARL, PDF, PHB1, PHB2, PITRM1, PMPCA, PMPCB, PRSS35, SPG7, STOML2, TIMM10, TIMM10B, TIMM13, TIMM8A, TIMM8B, TIMM9, TRAP1, USP30, XPNPEP3,
YME1L1

Mitochondrial pathway: Protein import, sorting and homeostasis
Parent terms: is a MitoCarta3.0 mitochondrial proteome
Child terms with annotated genes: Protein import and sorting (48); Protein homeostasis (51)
